norR regulon
Escherichia coli K-12 MG1655, CoryneRegNet 7

Regulator gene: b2709, DNA-binding transcriptional dual regulator NorR

Activated targets (2):
Operon starting at b2710
  - norW (b2711), NADH:flavorubredoxin reductase: experimental (RegulonDB)
  - norV (b2710), anaerobic nitric oxide reductase flavorubredoxin: site GGTCGATATGACA and AGTCAAATTGACA and AGTCAAAATGACT, experimental (RegulonDB)

Repressed targets (1):
- norR (b2709), DNA-binding transcriptional dual regulator NorR: site TGTCAATTTGACT and TGTCATATCGACC and AGTCATTTTGACT, experimental (RegulonDB)
